Pathway figure: Molecular pathway linked to oxidative stress response in E
Paper: Unraveling oxidative stress response in the cestode parasite Echinococcus granulosus. Martín Cancela, et al. Sci Rep. 2019;9:15876. PMC6828748, F4
Automatic matches of the figure's words to Homo sapiens gene names (unchecked): ADRM1, PSMD2, 107966124

Caption: Molecular pathway linked to oxidative stress response in E. granulosus PSCs. Exposure to H2O2 and other ROS/RNS can cause macromolecule oxidation at the tegumental surface of PSC leading to reactive carbonyls production. Expression of GST at the parasite surface can contribute with the detoxification of some toxic aldehydes (i.e., trans-2-nonenal). Other carbonyl detoxifying enzymes (AKRs, CBRs, and GSTs) are up-regulated to prevent lipid, protein, and DNA damage. Protein modification can cause protein aggregation that can be inhibited by Hsp70 chaperone or degraded by targeting ubiquitinated proteins to 26S proteasome (ADRM1, PSMD2, UCH-L3, and 26S ATP). Damaged mitochondrial membrane and nuclear/mitochondrial DNA could be responsible for initial events of apoptosis, inducing caspase-3 activation and cleavage of protein substrates such as filamins and lamins. ER stress induced by oxidative stress can also be associated with PSC apoptosis. Glycerol production can protect cells from hyperosmotic and oxidative stress. EV: extracellular vesicle, Cytc: cytochrome c, CatD: cathepsin D, Cnx: calnexin, PDI: protein disulfide isomerase.
